Relations of Homo sapiens DIXDC1 in Comparative Toxicogenomics Database, through Pathway Commons
This database curates links between chemicals and genes. Its gene-to-gene pairs are inferred by rule, often only because both genes are linked to the same chemical, so the cited papers may not show a direct effect.

DIXDC1 has its expression controlled by TGFB1 [PMID 30165855].
DIXDC1 is affected by (-)-epigallocatechin 3-gallate [PMID 22079256]; 15-acetyldeoxynivalenol [PMID 23792671]; 17beta-estradiol [PMID 30165855]; Aflatoxin B2 alpha [PMID 30157460]; CGP 52608 [PMID 28238834]; Licochalcone B [PMID 33647349]; N(alpha)-methyl-L-tryptophan [PMID 31054353]; Polystyrenes [PMID 25102311]; afimoxifene [PMID 21233418]; aristolochic acid A [PMID 33212167]; atrazine [PMID 22378314]; benzo[a]pyrene [PMID 27901495]; bisphenol A [PMID 31601247]; cobalt dichloride [PMID 19320972, 24386269]; coumarin [PMID 35688186]; coumestrol [PMID 19167446]; cyclosporin A [PMID 19770486, 25562108]; estrogen [PMID 21233418]; ethanol [PMID 28986285]; fulvestrant [PMID 31601247]; isotretinoin [PMID 20436886]; leflunomide [PMID 28988120]; mercury dichloride [PMID 27188386]; methyl methanesulfonate [PMID 23649840]; nickel atom [PMID 25583101].
DIXDC1 is affected by potassium chromate [PMID 22079256]; sunitinib [PMID 31533062]; trichostatin A [PMID 28542535]; triclosan [PMID 30510588]; tris(2-butoxyethyl) phosphate [PMID 29024780]; uranium atom [PMID 15672453]; valproic acid [PMID 17292431, 24935251, 25979313, 29154799].
DIXDC1 is in a complex with RORA.